SSRP1
Organism: Homo sapiens

Complexes listed under this subunit:
- SPN: TOX, SSRP1, SUPT16H [Compleat; PMID 11432837]
- HT_DM_Cluster198: DEK, SSRP1, SUPT16H [Compleat; PMID 22036573]
- FACT-NEK9 complex: SSRP1, NEK9, SUPT16H [CORUM, Compleat; PMID 14660563]
- FACT complex: SSRP1, SUPT16H [CORUM, Compleat, ComplexPortal, SPIKE, hu.MAP2; PMID 16902406, 10421373, 21454601, 9705338, 14755292, 21362547, 21807128]